lonA to ysxC operon
Bacillus subtilis 168, SubtiWiki

Genes in order:
1. lonA (BSU_28200): class III heat-shock ATP-dependent protease
2. ysxC (BSU_28190): GTPase

Repressed by: ctsR
Sigma factor: sigA
